A KEGG ortholog group

[Pathways]
  Transcriptional misregulation in cancer (map05202)

[Diseases]
  T-cell acute lymphoblastic leukemia (H00002)

[Functional classification]
  KEGG Orthology (KO) > Brite Hierarchies > Protein families: signaling and cellular processes > Domain-containing proteins not elsewhere classified
  Domain-containing proteins not elsewhere classified > LIM domain-containing proteins > Nuclear LMO family proteins

Name of this ortholog: rhombotin-2
KEGG ortholog K15612
Symbol: LMO2

[Genes in model organisms]
  Homo sapiens (human): LMO2
  Mus musculus (house mouse): Lmo2
  Rattus norvegicus (rat): Lmo2
  Danio rerio (zebrafish): lmo2

[References]
  Mead PE et al. Primitive erythropoiesis in the Xenopus embryo: the synergistic role of LMO-2, SCL and GATA-binding proteins. Development 128:2301-8 (2001) PMID:11493549
  El Omari K et al. Structure of the leukemia oncogene LMO2: implications for the assembly of a hematopoietic transcription factor complex. Blood 117:2146-56 (2011) PMID:21076045
